Organism: Mus musculus
Source: CORUM
Purification: far western blotting
Reference: PMID 9497365

Subunits (4):
- Plaur (plasminogen activator, urokinase receptor): Urokinase plasminogen activator surface receptor 
- Lrp1 (low density lipoprotein receptor-related protein 1): Prolow-density lipoprotein receptor-related protein 1
- Plau (plasminogen activator, urokinase): Urokinase-type plasminogen activator 
- Serpine1 (serine (or cysteine) peptidase inhibitor, clade E, member 1): Plasminogen activator inhibitor 1 

Complex: PAI-1-uPA-uPAR-LRP complex
Functions: negative regulation of cell migration
